MNXR154058: 5-Formyltetrahydrofolate Transport via Anion Exchange

Reaction: (6S)-5-formyl-5,6,7,8-tetrahydrofolate (MNXM1091982) [side 1] + H2O (WATER) [side 2] = (6S)-5-formyl-5,6,7,8-tetrahydrofolate (MNXM1091982) [side 2] + H2O (WATER) [side 1]
Mass and charge balanced. Transport between compartments.
Compounds:
- (6S)-5-formyl-5,6,7,8-tetrahydrofolate (MNXM1091982; chebi:57457), C20H21N7O7, charge -2, SMILES NC1=NC2=C(C(=O)N1)N(C=O)[C@@H](CNC1=CC=C(C(=O)N[C@@H](CCC(=O)[O-])C(=O)[O-])C=C1)CN2
- H2O (WATER; mnx:WATER), H2O, charge 0, SMILES [H]O[H]

The same reaction in each source database:
- BiGG 5FTHFt2_1 (5-Formyltetrahydrofolate Transport via Anion Exchange): 5-Formyltetrahydrofolate [cytosol] + H2O H2O [extracellular] = H2O H2O [cytosol] + 5-Formyltetrahydrofolate [extracellular]
- VMH 5FTHFt2: Water [cytosol] + 5-formyltetrahydrofolate(2-) [extracellular] => Water [extracellular] + 5-formyltetrahydrofolate(2-) [cytosol]
